cholestane-3,7,26-triol
Mus musculus, Comparative Toxicogenomics Database, MeSH C011722

Effects on cell and tissue processes:
- [[Polyethylenes results in increased abundance of Microplastics] which affects bile acid metabolic process] which results in decreased abundance of cholestane-3,7,26-triol, in Feces (PMID 40042913)
